Pathway: D-ribose degradation
Organism: Vibrio vulnificus (strain YJ016)

Class: Carbohydrate metabolism

Sub-pathway: D-ribose 5-phosphate from beta-D-ribopyranose
Step 1 of 2: D-ribose pyranase, gene rbsD (VVA0568), UniProt Q7MEV2, EC 5.4.99.62
  beta-D-ribopyranose = beta-D-ribofuranose [RHEA:25432]
  Location: Cytoplasm
  Function: Catalyzes the interconversion of beta-pyran and beta-furan forms of D-ribose.
  Evidence for the pathway: by sequence model
